Organism: Streptococcus thermophilus (strain ATCC BAA-250 / LMG 18311)

Member: Galactose-1-phosphate uridylyltransferase, gene galT (stu1401), UniProt Q5M3K1, EC 2.7.7.12
  alpha-D-galactose 1-phosphate + UDP-alpha-D-glucose = alpha-D-glucose 1-phosphate + UDP-alpha-D-galactose [RHEA:13989]
  Location: Cytoplasm
  Evidence for the pathway: by sequence model

Pathway: galactose metabolism (carbohydrate metabolism) in Streptococcus thermophilus (strain ATCC BAA-250 / LMG 18311).
